A KEGG ortholog group

Pathways
Oxidative phosphorylation (map00190)
Metabolic pathways (map01100)
Two-component system (map02020)

Modules
Cytochrome bd ubiquinol oxidase (M00153)

Functional classification
Enzymes > 7. Translocases > 7.1  Catalysing the translocation of protons > 7.1.1  Linked to oxidoreductase reactions > 7.1.1.7  quinol oxidase (electrogenic, proton-motive force generating)

The ortholog described above: cytochrome bd-II ubiquinol oxidase subunit AppX
KEGG ortholog K22501
Symbol: appX
EC: 7.1.1.7

Genes in model organisms
Escherichia coli K-12 MG1655: appX

Cross-references
TC: 3.D.4.3

References
Dassa J et al. A new oxygen-regulated operon in Escherichia coli comprises the genes for a putative third cytochrome oxidase and for pH 2.5 acid phosphatase (appA) Mol Gen Genet 229:341-52 (1991) PMID:1658595
VanOrsdel CE et al. The Escherichia coli CydX protein is a member of the CydAB cytochrome bd oxidase complex and is required for cytochrome bd oxidase activity. J Bacteriol 195:3640-50 (2013) doi:10.1128/JB.00324-13
